Pathway: 1-deoxy-D-xylulose 5-phosphate biosynthesis
Organism: Nitratidesulfovibrio vulgaris (strain DP4) (Desulfovibrio vulgaris)

Class: Metabolic intermediate biosynthesis

Sub-pathway: 1-deoxy-D-xylulose 5-phosphate from D-glyceraldehyde 3-phosphate and pyruvate
Step 1 of 1: 1-deoxy-D-xylulose-5-phosphate synthase, gene dxs (Dvul_1718), UniProt A1VE69, EC 2.2.1.7
  D-glyceraldehyde 3-phosphate + pyruvate + H(+) = 1-deoxy-D-xylulose 5-phosphate + CO2 [RHEA:12605]
  Cofactors: Mg(2+), thiamine diphosphate
  Evidence for the pathway: by sequence model
